Peptidyl-diphthamide biosynthesis in Thermococcus gammatolerans (strain DSM 15229 / JCM 11827 / EJ3)

Class: Protein modification

Member: Diphthine synthase, gene dphB (TGAM_0314), UniProt C5A3K4, EC 2.1.1.98
  2-[(3S)-amino-3-carboxypropyl]-L-histidyl-[translation elongation factor 2] + 3 S-adenosyl-L-methionine = diphthine-[translation elongation factor 2] + 3 S-adenosyl-L-homocysteine + 3 H(+) [RHEA:36415]
  Function: S-adenosyl-L-methionine-dependent methyltransferase that catalyzes the trimethylation of the amino group of the modified target histidine residue in translation elongation factor 2 (EF-2), to form an intermediate called diphthine. The three successive methylation reactions represent the second step of diphthamide biosynthesis.
  Evidence for the pathway: by sequence model
